Caption: Steroidogenic factor 1 (SF-1)/β-catenin upregulates StarD7 expression in JEG-3 cells. The proposed model shows SF-1/β-catenin mechanisms involved in StarD7-induced expression, based on current data. The Wnt/β-catenin pathway is a conserved cell-cell signaling mechanism in animals that regulates gene expression via the TCF/LEF1 family to coordinate many cellular processes. In the absence of Wnt signaling, the destruction complex remains in the cytoplasm, where it binds, phosphorylates, and ubiquitinates β-catenin via the β-transducing repeat-containing protein (βTrCP). Finally, the proteasome recycles the complex by degrading β-catenin (Wnt off). In the presence of Wnt signaling, the destruction complex captures and phosphorylates β-catenin but ubiquitination by β-TrCP is blocked. This results in accumulation and nuclear localization of the newly synthesized β-catenin. In the nucleus, β-catenin regulates target gene expression by interacting with TCF/LEF1 transcription factors []. Free β-catenin interacts with SF-1 to increase StarD7 transcription []. In addition, the cAMP response element-binding protein (CREB) may bind putative cAMP response elements that modulate gene expression. StarD7 mediates PC intracellular trafficking to the mitochondria [] and possibly to the plasma membrane [] and lipid droplets []. APC, adenomatous polyposis coli; CK1, casein kinase 1; Dvl, Dishevelled; LrP, low density lipoprotein receptor-related protein.
Paper: The Lipid Transfer Protein StarD7: Structure, Function, and Regulation. Jésica Flores-Martin, et al. Int J Mol Sci. 2013 Mar;14(3):6170-6186. PMC3634439, F2
Pathway figure: Steroidogenic factor 1 (SF-1)/Beta-catenin upregulates StarD7 expression in JEG-3 cells
